PAGE4
Type: protein
Organism: Homo sapiens
Identifier: O60829
Protein name: P antigen family member 4

Curated causal relations that act on it:
1. HIPK1 (Homeodomain-interacting protein kinase 1) up-regulates the activity of PAGE4 by phosphorylation at Thr51 (PGQEREGtPPIEERK).
  Evidence (PMID 24559171; Homo sapiens): Here, we have identified homeodomain-interacting protein kinase 1 (HIPK1), also a component of the stress-response pathway, as a kinase that phosphorylates PAGE4 at T51   We show that phosphorylation of PAGE4 is critical for its transcriptional activity since mutating this T residue abolishes its ability to potentiate c-Jun transactivation.